FR900359 (part 1 of 2)
Homo sapiens, Comparative Toxicogenomics Database, MeSH C000607068

FR900359 affects the phosphorylation of protein:
- AAK1, ABCA2, ABCC2, ABCC4, ABCF1, ABI1, ABI2, ABL1, ABLIM1, ACBD4, ACBD5, ACIN1, ACLY, ACTB, ACTR10, ACTR8, ADAM9, ADAR, ADCY9, ADD1, ADD3, ADGRL1, ADGRL2, ADNP, AEBP2, AFAP1, AFAP1L1, AFDN, AFF4, AFTPH, AGFG1, AHCTF1, AHDC1, AHNAK, AHNAK2, AK9, AKAP1, AKAP11, AKAP12, AKAP13, AKAP5, AKAP9, AKT1, AKT1S1, AKTIP, ALDOA, ALG3, ALKBH5, ALS2, AMOTL1, ANAPC1, ANK2, ANKHD1, ANKLE2, ANKRD11, ANKRD12, ANKRD17, ANKRD27, ANKRD50, ANKRD54, ANKS1A, ANLN, AP3D1, APBA2, APC, APTX, ARAF, AREL1, ARFGEF1, ARFGEF2, ARGLU1, ARHGAP1, ARHGAP12, ARHGAP21, ARHGAP23, ARHGAP31, ARHGAP35, ARHGAP39, ARHGAP5, ARHGAP8, ARHGEF11, ARHGEF12, ARHGEF17, ARHGEF18, ARHGEF2, ARHGEF25, ARHGEF40, ARHGEF7, ARID2, ARID3A, ARID4A, ARID4B, ARID5B, ARK2N, ARL6IP4, ARMCX3, ARVCF, ASAP1, ASAP2, ASH1L, ASPM, ASPSCR1, ASXL1, ASXL2, ATAD2, ATAD2B, ATAD5, ATF2, ATF7IP, ATG16L1, ATG2A, ATG2B, ATG4B, ATG9A, ATN1, ATP11C, ATP13A3, ATP2B1, ATP7A, ATR, ATRX, ATXN1L, ATXN2, ATXN2L, BABAM1, BAG2, BAG3, BAG6, BAIAP2, BAIAP2L2, BAP18, BARD1, BAZ1A, BAZ1B, BAZ2A, BBX, BCAP31, BCAS3, BCL2L12, BCL2L13, BCL7C, BCL9, BCL9L, BCLAF1, BCLAF3, BCOR, BCR, BDP1, BICC1, BICD1 (PMID 37730182)
- BIRC6, BLTP1, BLTP2, BLTP3A, BLTP3B, BMS1, BOD1L1, BPTF, BRAF, BRAP, BRCA1, BRD1, BRD2, BRD7, BRD8, BRD9, BRIP1, BRPF1, BRPF3, BSDC1, BTAF1, BTBD10, BUD13, C12orf43, C1orf116, C1orf198, C1orf35, C2CD2, C2CD2L, C2CD3, C2CD5, TSLIG2, C5orf24, C9orf78, CAAP1, CABIN1, CABLES1, CADM4, CALD1, CAP1, CAP2, CARHSP1, CARMIL1, CARS1, CASC3, CASKIN1, CASKIN2, CASP8AP2, CAST, CBFA2T2, CBX1, CBX3, CBX4, CBX5, CBX8, CBY1, CCDC120, CCDC43, CCDC82, CCDC86, CCDC88C, CCDC9, CCM2, CCNH, CCNL1, CCNY, CCNYL1, CCSER1, CD276, CD2AP, CD2BP2, CD44, CDC42BPB, CDC42BPG, CDC42EP1, CDC42EP4, CDC5L, CDC6, CDCA2, CDCA3, CDCA5, CDCA8, CDK1, CDK12, CDK13, CDK18, CDR2L, CELSR1, CENPC, CENPU, CEP128, CEP131, CEP170, CEP170B, CEP250, CEP350, CEP55, CEP68, CEP85, CEP95, CERS2, CERS5, CERT1, CFAP97, CFL1, CFL2, CGN, CHAF1A, CHAF1B, CHAMP1, CHD1, CHD3, CHD4, CHD6, CHD7, CHD8, CHL1, CHM, CHTF18, CIC, CIRSR, CISD2, CIZ1, CKAP4, CLASP1, CLASP2, CLASRP, CLCC1, CLCN7, CLINT1, CLIP1, CLIP2, CLK2, CLK3, CLN6, CLSPN, CLTA, CMTR1, CNKSR2, CNNM3, CNOT3, CNOT4, CNP, COBL, COBLL1, COIL, COPA, COPG1, COPS7A, CPD (PMID 37730182)
- CPEB2, CPEB4, CPSF1, CPSF3, CPSF7, CRACD, CREBBP, CREBZF, CRTC1, CRTC2, CRYBG3, CSNK1D, CSPP1, CSRP1, CTDP1, CTNNB1, CTNND1, CUL4B, CUX1, CWC22, CWC25, DAGLB, DBF4, DBN1, DBNL, DCAF1, DCAF10, DCAF6, DCLK1, DCP1A, DCP1B, DCPS, DDX10, DDX20, DDX21, DDX24, DDX39A, DDX50, DDX54, DEAF1, DEK, DENND4A, DENND4B, DENND4C, DFFA, DGCR8, DHX16, DHX29, DIDO1, DIP2B, DIS3L2, DKC1, DLG1, DLG5, DLGAP4, DMAP1, DMXL1, DMXL2, DNAJB1, DNAJB2, DNAJC2, DNAJC5, DNMBP, DNTTIP1, DNTTIP2, DOCK10, DOCK4, DOCK6, DOCK7, DOCK9, DONSON, DOT1L, DPF2, DPH2, DSN1, DST, DTL, DTNA, DUT, DVL3, DYNC1H1, DYNC1I2, DYNC1LI1, DZIP3, EBAG9, ECT2, EDC3, EDC4, EEA1, EEF1D, EEF2K, EEPD1, EFCAB7, EFNB3, EFR3A, EFR3B, EGLN1, EHBP1, EI24, EIF2AK1, EIF2AK3, EIF2B4, EIF2S2, EIF3A, EIF3B, EIF3E, EIF3F, EIF3G, EIF3J, EIF3M, EIF4EBP1, EIF4G1, EIF4G2, EIF4G3, EIF5, EIF5B, ELF2, ELFN1, ELFN2, ELL, EMD, EME1, EML2, EML3, EML4, EMSY, ENSA, ENTREP3, EP400, EPB41, EPB41L1, EPB41L2, EPB41L3, EPN1, EPN2, EPRS1, EPS15, EPS15L1, ERBB3, ERBIN, ERCC5, ERCC6, ERCC6L, ERF, ESCO1, ESCO2, ESF1, ESYT2, ETAA1, EVI5 (PMID 37730182)
- EVL, EXO1, EXOC1, EXOC7, EZH2, FAM117B, FAM193A, FAM76B, SACK1D, SACK1H, FAM8A1, FANCD2, FARP1, FAS, FASN, FASTKD2, FBRS, FBRSL1, FBXO38, FBXO42, FCHO2, FCHSD2, FEN1, FGD1, FIP1L1, FKBP15, FKBP4, FLAD1, FLCN, FLII, FLNA, FLNB, FLNC, FLOT1, FMC1, FMN1, FMNL2, FNBP1L, FNDC3A, FOXK1, FOXK2, FRMD4A, FRMD4B, FRMD6, FRS2, FTSJ3, FUS, FXR1, FYN, FYTTD1, GAB1, GAB2, GAPDH, GAPVD1, GATAD2A, GBF1, GCFC2, GEMIN8, GIGYF1, GIGYF2, GIT1, GIT2, GMIP, GMPS, GNB2, GNL1, GOLGA3, GOLGA4, GOLGB1, GOLM1, GON4L, GORASP2, GPATCH4, GPATCH8, GPHN, GPR19, GPRIN1, GPRIN3, GPS1, GRAMD1A, GRAMD4, GRB10, GRK2, GRSF1, GSE1, GTF2F1, GTF3C1, GTF3C2, GTF3C4, GTSE1, GZF1, H1-5, H2AX, HABP4, HASPIN, HBS1L, HCFC1, HDAC1, HDAC2, HDAC4, HDAC5, HDAC7, HDGF, HDGFL2, HDLBP, HEATR6, HECTD1, HECTD4, HELZ, HIRIP3, HJURP, HLA-A, HLCS, HLTF, HMG20A, HMGA1, HMGA2, HMGB2, HMGN1, HMGXB4, HNRNPA1, HNRNPA3, HNRNPAB, HNRNPC, HNRNPD, HNRNPF, HNRNPK, HNRNPLL, HNRNPU, HP1BP3, HPS5, HSD17B7, HSP90AA1, HSP90AB1, HSPB1, HSPH1, HTATSF1, HTT, HUWE1, HYCC2, IBTK, ICE1, IGSF3, IK, IL6ST, ILF3, IMPDH2, INCENP, INO80B, INO80E (PMID 37730182)
- INPP5F, INTS1, INTS10, INTS12, INTS3, IQGAP3, IQSEC1, IRF2BP1, IRF2BP2, IRF2BPL, IRS1, IRS2, ITPRID2, ITSN2, IWS1, JADE1, JADE3, JAG2, JARID2, JMJD1C, JMY, JPH1, JPT1, JUP, KANK1, KANK2, KANSL1, KANSL3, KAT6A, KAT7, KAT8, KAZN, KCTD5, KDM1A, KDM1B, KDM2A, KDM2B, KDM3A, KDM3B, KDM4A, KDM5A, KDM5B, KDM6B, KIAA0232, KIAA0930, KIAA1217, KIAA1671, KIDINS220, KIF11, KIF13A, KIF13B, KIF18A, KIF1B, KIF1C, KIF20A, KIF21A, KIF21B, KIF23, KIF24, KIF2A, KIF2C, KIFC1, KLC1, KLC2, KLC4, KLF12, KLF16, KLF3, KMT2A, KMT2B, KMT2C, KMT2D, KNOP1, KRABD3, KRI1, KRIT1, KTN1, LAMTOR1, LARP1, LARP4, LARP4B, LARP7, LBR, LCOR, LEMD2, LEMD3, LIG1, LIG3, LIMA1, LIMCH1, LIN54, LIN9, LLGL1, LMNA, LMNB1, LMNB2, LMO7, LMTK2, LNPK, LPIN2, LRATD2, LRBA, LRCH1, LRCH4, LRP4, LRRC41, LRRC47, LRRC8A, LRRFIP1, LRRFIP2, LRWD1, LSM14A, LSM14B, LUC7L, LUZP1, LYAR, LYN, LYSMD1, LYST, LZTS1, MACF1, MACROH2A1, MADD, MAGI1, MAK16, MAML1, MAP1A, MAP1B, MAP1S, MAP2, MAP3K1, MAP3K2, MAP3K20, MAP3K3, MAP3K7, MAP4, MAP4K2, MAP4K3, MAP4K4, MAP7D1, MAP7D2, MAP7D3, MAPKBP1, MARCKSL1, MARK1, MARK2, MARK3, MASTL, MATR3, MAZ (PMID 37730182)
- MBD1, MBD3, MBP, MCAM, MCC, MCM2, MCM3, MCM3AP, MCMBP, MCRS1, MDC1, MDH1, MDM4, MECP2, MED1, MED13L, MED14, MED19, MED24, MED26, MEF2A, MEF2D, MEPCE, METTL3, MFF, MGA, MIA3, MIB2, MICAL1, MICAL3, MICALL1, MICALL2, MID1, MIDEAS, MIEF1, MIER1, MIIP, MINK1, MIS18BP1, MITF, MKI67, MLANA, MLF2, MLIP, MLPH, MLX, MNAT1, MORC3, MPDZ, MPHOSPH10, MPHOSPH6, MPHOSPH8, MPP1, MPRIP, MPZL1, MRE11, MRTFA, MSANTD2, MSH6, MSL1, MSL3, MTA1, MTA2, MTA3, MTCL2, MTDH, MTM1, MTMR1, MTMR10, MTMR4, MTOR, MTSS2, MVB12A, MXRA7, MYBBP1A, MYBL2, MYCBP2, MYH10, MYH14, MYLK, MYO10, MYO18A, MYO1C, MYO9A, MYO9B, MYSM1, N4BP1, NAA30, NAB1, NACAD, NADK, NAP1L4, NASP, NAV1, NAV2, NAV3, NBEA, NBEAL1, NBEAL2, NBN, NCAM1, NCAPD2, NCBP3, NCK1, NCKAP5L, NUCLEOLIN, NCOA1, NCOA2, NCOA7, NCOR1, NCOR2, NDC1, NDE1, NDRG1, NDRG2, NDRG3, NDUFB7, NDUFV3, NECTIN3, NEFH, NEK1, NEK3, NEK9, NELFA, NELFE, NEO1, NES, NF2, NFATC1, NFATC2IP, NFATC4, NFIA, NFIB, NFIC, NFIX, NFKB1, NFRKB, NFX1, NGDN, NHERF1, NHERF2, NHSL1, NHSL3, NIBAN1, NIBAN2, NIFK, NIPBL, NMD3, NMT1, NOC2L (PMID 37730182)
- NOL12, NOL8, NOLC1, NOM1, NOMO1, NONO, NOP14, NOP2, NOP56, NOPCHAP1, NPAT, NPHP4, NPM1, NR2C2, NR4A3, NRDC, NRP2, NSD1, NSD3, NSFL1C, NSRP1, NUCKS1, NUFIP2, NUMA1, NUMB, NUP107, NUP153, NUP155, NUP205, NUP210, NUP214, NUP35, NUP50, NUP88, NUP93, NUP98, NUSAP1, OBI1, OCLN, OGA, OGFR, OPA3, OPTN, OSBPL11, OSBPL1A, OSBPL3, OSBPL5, OSBPL8, OSTF1, OTUD4, OTUD5, OXR1, PA2G4, PABIR1, PABIR2, PACRGL, PACS1, PACS2, PACSIN3, PAG1, PAICS, PAK1, PAK2, PALB2, PALM, PALM2AKAP2, PARD3, PARG, PARN, PARP8, PARVA, PARVB, PATL1, PAXX, PBRM1, PCBP2, PCDH7, PCF11, PCIF1, PCM1, PCNP, PCNT, PCNX3, PDAP1, PDCD4, PDE4DIP, PDLIM3, PDLIM4, PDLIM5, PDS5A, PDS5B, PDZD8, PEA15, PEAK1, PEG10, PELP1, PEX19, PFKFB2, PHACTR2, PHACTR4, PHC2, PHC3, PHF1, PHF10, PHF14, PHF20, PHF23, PHF3, PHF6, PHF8, PHGDH, PHIP, PHLDB1, PHLDB2, PHLPP1, PHRF1, PHTF2, PI4K2A, PI4KB, PIAS1, PIEZO1, PIK3C2A, PIK3C3, PIK3R4, PIKFYVE, PIP4P2, PITPNM1, PITPNM2, PJA1, PKM, PKMYT1, PKN1, PKN2, PKP4, PLA2G4A, PLCB3, PLCG1, PLD2, PLEC, PLEKHA5, PLEKHA7, PLEKHF2, PLEKHG2, PLEKHG3, PLEKHH1, PLEKHO1, PLEKHO2, PLXNA2, PML, PNISR (PMID 37730182)
- PNMA8A, PNN, PNO1, PODXL, POGZ, POLA2, POLDIP2, POLDIP3, POLR1F, POLR2A, POLR2M, POLR3C, POLR3E, POM121, POM121C, POP1, POTEF, PPFIA3, PPFIBP1, PPFIBP2, PPHLN1, PPIP5K2, PPM1D, PPM1G, PPM1H, PPP1R10, PPP1R12A, PPP1R13B, PPP1R14B, PPP1R18, PPP1R35, PPP1R3D, PPP1R9B, PPP2R5D, PPP4R2, PPP6R3, PRAG1, PRCC, PRDM2, PRICKLE1, PRIMPOL, PRKAA1, PRKAR2B, PRKCD, PRKCE, PRKCH, PRKD1, PRKG2, PRKRA, PRMT3, PROSER2, PRPF38B, PRPF40B, PRR11, PRR12, PRRC2A, PRRC2B, PRRC2C, PRSS54, PRUNE2, PSD3, PSIP1, PSMC4, PSMD2, PSRC1, PTDSS1, PTMA, PTPN1, PTPN12, PTPN13, PTPN3, PUM1, PUM2, PUS1, PUSL1, PWP1, PWWP2A, PWWP2B, PXN, R3HDM2, RAB11FIP1, RAB11FIP5, RAB15, RAB1A, RAB23, RAB32, RAB34, RAB38, RAB3GAP2, RAB7A, RAB8A, RABEP1, RABGAP1, RABGEF1, RABL6, RACGAP1, RAD18, RAD51AP1, RAD54L2, RAD9A, RAI1, RAI14, RALBP1, RALGAPA1, RALGAPA2, RALGAPB, RALY, RANBP2, RANBP3, RAPGEF2, RAPGEF6, RASAL2, RASGRP3, RASSF8, RAVER1, RB1, RB1CC1, RBBP5, RBBP6, RBBP7, RBL2, RBM12B, RBM14, RBM15, RBM15B, RBM19, RBM25, RBM27, RBM33, RBM34, RBM39, RBM5, RBM6, RBM8A, RBMXL1, RC3H1, RECQL5, REEP4, RELL1, REPIN1, REPS1, RER1, RERE, RESF1, RETREG2, RETREG3, RETSAT, REV3L, REXO4, RFC1 (PMID 37730182)
- RFX5, RFX7, RGPD3, RGS12, RGS3, RHBDD1, RHBDF2, RICTOR, RIF1, RIOK2, RIPK4, RIPOR2, RNF139, RNF168, RNF169, RNF214, RNMT, ROCK1, ROCK2, RPA1, RPA2, RPAP3, RPL12, RPL15, RPL30, RPL34, RPL6, RPP38, RPRD2, RPS11, RPS27, RPS3, RPS6KA1, RPS6KA5, RPSA, RPTOR, RRAGC, RRAGD, RRP1, RRP12, RRP15, RRP1B, RRP8, RRP9, RSBN1, RSF1, RSL1D1, RSRC1, RSRC2, RTN4, RUBCN, RUFY3, SAFB2, SAMD4B, SAMHD1, SAP130, SART1, SATB1, SBF1, SBF2, SCAF1, SCAF11, SCAF4, SCAMP3, SCAP, SCARF2, SCD, SCFD1, SCLT1, SCML2, SCNM1, SCRIB, SDCBP, SDF4, SEC14L1, SEC16A, SEC31A, SEC62, SEC63, SEMA4C, SENP2, SEPTIN10, SEPTIN9, SERBP1, SET, SETD1A, SETD1B, SETD2, SETD5, SETDB1, SETDB2, SETX, SF3B2, SFPQ, SFSWAP, SGO1, SH2D5, SH3BP2, SH3BP4, SH3BP5L, SH3KBP1, SH3PXD2A, SHARPIN, SHB, SHROOM2, SHROOM4, SIK3, SIN3A, SIN3B, SIPA1, SIPA1L1, SIPA1L2, SIPA1L3, SKA3, SKI, SKIC2, SLAIN2, SLC12A4, SLC12A6, SLC12A7, SLC16A1, SLC17A5, SLC19A2, SLC1A4, SLC1A5, SLC20A2, SLC25A37, SLC26A2, SLC29A2, SLC35A5, SLC35B1, SLC39A10, SLC39A7, SLC45A4, SLC46A1, SLC4A1AP, SLC4A4, SLC5A6, SLC6A15, SLC7A4, SLC7A6OS, SLC7A8, SLF2, SLK, SLMAP, SLTM, SLX4, MASP2, SMARCA4, SMARCA5 (PMID 37730182)
- SMARCAD1, SMARCC1, SMARCC2, SMARCD2, SMCR8, SMG5, SMG6, SMG7, SMG9, SMIM1, SMPD4, SNAP23, SNIP1, SNRNP70, SNTB2, SNW1, SNX17, SNX25, SNX8, SON, SORBS1, SORBS2, SORT1, SOS1, SOX13, SOX8, SP2, SPAG9, SPECC1, SPECC1L, SPEN, SPG11, SPHK2, SPICE1, SPIRE1, SPP1, SPRY4, SPTY2D1, SQSTM1, SRC, SRCAP, SRCIN1, SRFBP1, SRGAP1, SRPK1, SRRM2, SRRT, SRSF6, SSB, SSBP3, SSH1, SSH2, SSRP1, STAG1, STAM, STARD10, STAT3, STIM1, STIM2, STK11IP, STRIP1, STRN, STT3B, STUB1, STX6, STX7, STXBP5L, SUB1, SUDS3, SUMO3, SUN2, SUPT16H, SUPT7L, SURF6, SUZ12, SVIL, SYAP1, SYDE1, SYDE2, SYMPK, SYNJ1, SYNM, SYNPO, SYNRG, SYTL2, SYVN1, SZRD1, SZT2, TACC1, TACC3, TAF15, TAF3, TANC1, TAOK1, TAOK2, TAOK3, TASOR, TASOR2, TAX1BP1, TBC1D1, TBC1D10A, TBC1D10B, TBC1D13, TBC1D14, TBC1D15, TBC1D16, TBC1D2B, TBC1D4, TBC1D5, TBC1D9B, TCEA3, TCF20, TCIRG1, TCOF1, TCP1, TDRD3, TET2, TEX2, TEX264, TFDP2, TFEB, TFG, TGS1, THOC2, THOC5, THRAP3, TIAM1, TICRR, TIMELESS, TJAP1, TJP1, TJP2, TLE3, TLK1, TLK2, TLN1, TLN2, TMCC2, TMCC3, TMCO1, TMEM131, TMEM179B, TMEM201, TMEM209, TMEM214, TMEM51, TMEM94, TMF1, TMPO, TMX1 (PMID 37730182)
- TMX2, TNIK, CNOT12, TNRC18, TNRC6B, TNS2, TNS3, TOB2, TOE1, TOM1, TOMM20, TOMM70, TOP1, TOP2A, TOP2B, TOPORS, TOR1AIP1, TP53BP1, TP53BP2, TPD52L2, TPI1, TPPP, TPR, TPX2, TRA2A, IFT54, TRAFD1, TRAPPC14, TRAPPC8, TRIM24, TRIM28, TRIM32, TRIM33, TRIM41, TRIO, TRIP11, TRIP12, TRPS1, TSC2, TSC22D4, TSHZ1, TSPAN10, TTC28, TTC7B, TTF1, TTYH2, TUBA1B, TULP4, TUSC2, TUT4, TUT7, TWF1, U2SURP, UBA1, UBE2O, UBE4B, UBR4, UBTF, UCKL1, UFD1, UHRF1, UHRF2, UIMC1, ULK1, UNC45A, UPF1, USP10, USP15, USP24, USP34, USP36, USP37, USP4, USP42, USP47, USP5, USP54, USP6NL, USP8, UVRAG, VASH1, VAT1, VCL, VCPIP1, VIPAS39, VPS13D, VPS35, VPS50, VRK3, VTI1B, WAC, WAPL, WASHC2A, WASHC4, WDCP, WDFY3, WDR37, WDR43, WDR44, WDR48, WDR62, WDR75, WDR81, WIPF2, WIZ, WNK2, WNK3, WRAP53, WRNIP1, WTAP, WWC2, XPR1, XRCC1, XRCC4, XRN2, YAF2, YAP1, YBX1, YEATS2, YLPM1, YRDC, YTHDC1, YTHDC2, YTHDF2, YY1AP1, ZBTB21, ZBTB37, ZBTB9, ZC2HC1A, ZC3H13, ZC3H14, ZC3H18, ZC3H4, ZC3H8, ZC3HAV1, ZC3HC1, ZCCHC8, ZDHHC5, ZDHHC8, ZFC3H1, ZFHX3, ZFHX4, ZFP36L1, ZFYVE19, ZFYVE26, ZGPAT, ZHX1, ZMYM3, ZMYM4, ZMYND11 (PMID 37730182)
- ZMYND8, ZNF106, ZNF174, ZNF280C, ZNF292, ZNF318, ZNF326, ZNF362, ZNF446, ZNF462, ZNF516, ZNF608, ZNF609, ZNF622, ZNF638, ZNF641, ZNF644, ZNF687, ZNF691, ZNF704, ZNF787, ZNF800, ZNF827, ZNHIT2, ZNRF2, ZRANB2, ZYX, ZZZ3 (PMID 37730182)

FR900359 results in increased phosphorylation of protein:
- AAAS, AARS1, AATF, ABCA7, ABHD17B, ABRAXAS1, ABT1, ACAD9, ACBD3, ACD, ACP1, ACSL3, ACSS2, ACTN4, ACVR2A, ADAM17, ADARB1, ADCY6, ADSL, AFF1, AFF3, AGAP3, AGBL2, AGGF1, AGK, AGPAT3, AGPS, AIF1L, AIFM1, AJM1, AKAP17A, AKAP8, AKAP8L, AKR7A2, AKT3, ALAD, ALDH18A1, AMD1, AMIGO1, AMMECR1L, AMOT, AMOTL2, ANAPC2, ANAPC4, ANKFY1, ANKIB1, ANO6, ANTXR1, AP1AR, AP2A1, AP2M1, APBA1, APBB2, APPBP2, APPL1, ARAP1, ARB2A, ARF3, ARFGAP1, ARHGAP17, ARHGAP24, ARHGEF16, ARHGEF37, ARHGEF5, ARID1A, ARID1B, ARID5A, ARIH1, ARL2, ARMC10, ARMC9, ARMCX4, ARPC5L, ASF1A, ASH2L, ASMTL, ATAD3A, ATF7, ATL1, ATM, ATP10D, ATP11A, ATP13A2, ATP2B4, ATP5F1C, ATP5ME, ATP6V0A1, ATP6V0A2, ATP7B, ATXN1, ATXN10, ATXN7, ATXN7L2, ATXN7L3, AUTS2, AVEN, BAD, BAG4, BAHD1, BAIAP2L1, BAP1, BATF3, BAZ2B, BBC3, BBLN, BCCIP, BCKDHA, BCKDK, BCL11A, BCL6, BCL7A, BCL7B, BECN1, BEND3, BEND7, BET1L, BHLHE41, BICD2, BICRA, BICRAL, BIN1, BLOC1S3, BMI1, BNIP2, BNIP3, BNIP3L, BOLA1, BORCS6, BRAT1, BRD10, BRD3, BRF1, BRF2, BRIX1, BRWD1, BRWD3, BSG, BTBD9, BTF3, BTF3L4, BUB3, BYSL, BZW2, C11orf96, C14orf93, HDIP1, C17orf100, C17orf75, C19orf47, C1orf21 (PMID 37730182)
- C1orf226, C1orf52, C1QBP, C6orf141, C8orf88, CACNB3, CACTIN, CACYBP, CALU, CAMK2D, CAMK2G, CAMSAP2, CAND1, CAND2, CANX, CAPZA2, CASK, CAV2, CBARP, CBFB, CBR1, CC2D1A, CC2D1B, CCAR1, CCAR2, CCDC102A, CCDC167, CCDC186, CCDC196, CCDC25, CCDC50, CCDC61, CCDC85C, CCDC97, CCDC9B, CCNB3, CCNK, CCNL2, CCSAP, CCT5, CCT6A, CCT8, CD164, CDC14B, CDC16, CDC23, CDC25C, CDC26, CDC37, CDC42EP3, CDH1, CDK10, CDK11A, CDK5RAP2, CDK7, CDK9, CDKL1, CDKL3, CDKL5, CDKN1B, CDV3, CDYL, CEBPZ, CECR2, CELSR2, CEMIP2, CENPA, CENPB, CENPE, CENPI, CENPO, CEP152, CEP164, CEP192, CEP41, CEP63, CERS4, CERS6, CFAP410, CFAP54, CHCHD10, CHCHD3, CHD2, CHD9, CHEK2, CHERP, CHKB, CHLSN, CHMP3, CHP1, CILK1, CKAP2, CKAP5, CLCN5, CLIP3, CLK4, CLMN, CLTC, IFT38, CLVS1, CMPK1, CNNM1, CNNM2, CNOT2, COA5, COG4, COG5, COL6A3, COMT, COPB1, COPB2, COPE, COPRS, CORO2B, COX4I1, CPSF6, CRAMP1, CREB1, CRELD2, CREM, CRKL, CRTC3, CRYAB, CS, CSNK1G2, CSNK1G3, CSTF2, CSTF2T, CSTF3, CTNNA1, CTNNA2, CTNNAL1, CTNNBL1, CTPS2, CTR9, CTTNBP2, CTU2, CUL3, CWC27, CXXC1, CYBC1, CYCS, CYLD, DAG1, DAPK1, DARS1, DAXX, DBI, DBT, DCAF12 (PMID 37730182)
- DCAF15, DCAF5, DCBLD1, DCLRE1C, DCTN2, DCUN1D5, DDA1, DDB2, DDHD1, DDX23, DDX41, DDX42, DDX51, DDX55, DDX59, DEDD, DEF6, DENND1A, DENND5A, DENND5B, DENND6A, DENR, DEPDC5, DGAT1, DHCR7, DHPS, DHX34, DHX36, DHX8, DHX9, DIP2C, DIS3, DISP1, DISP2, DLC1, DLG4, DLL3, DLX6, DMD, DNAJB11, DNAJB4, DNAJC1, DNAJC21, DNAJC6, DNLZ, DNM1, DNMT3A, DNMT3B, DNPH1, DOP1A, DPF3, DROSHA, DSP, DSTN, DSTYK, DTNBP1, DTX2, DUS3L, DVL2, DYSF, EAF1, EAPP, ECE1, ECH1, ECPAS, EEF1B2, EFCAB5, EFTUD2, EHHADH, EIF2A, EIF2B5, EIF3H, EIF3K, EIF4E2, EIF4EBP3, ELF1, ELF4, ELK3, EMC4, EML1, ENAH, ENDOV, ENGASE, ENO1, EOMES, EP300, EPC1, EPC2, EPS8L1, ERAL1, ERC1, ERCC6L2, ERGIC3, ERMP1, ESS2, ESYT1, ETV6, EVA1A, EVA1B, EXOC2, EXOC5, EXOSC2, EXOSC5, EXOSC7, EXOSC9, EZH1, FAF1, FAM117A, SIRAL2, FAM133B, TIMCC, FAM13A, FAM169A, FAM171A1, FAM171A2, FAM171B, FAM177A1, FAM184A, FAM217A, FAM219A, FAM234A, FAM234B, TSLIG3B, FANCI, FAU, FBXL19, FBXO10, FBXO6, FBXW11, FCHSD1, FDX1, FDXR, FGFR3, FHL1, FIRRM, FKBP5, FKBP8, FMN2, FMNL3, FMR1, FNBP1, FNBP4, FNDC3B, FNIP1, FNIP2, FOXC1, FOXF1, FOXJ3, FOXO1, FOXO4 (PMID 37730182)
- FOXP4, FRA10AC1, FREM1, FRYL, FSBP, FSCN1, FSIP2, FTH1, FUBP1, FUNDC1, FURIN, FXR2, FYCO1, FZD6, G3BP1, G3BP2, GAK, GALNT8, GARS1, GAS2L1, GATAD2B, GATC, GDAP1, GEMIN5, GEMIN6, GEMIN7, GEN1, GFPT1, GGNBP2, GHDC, GINS2, GLCCI1, GLS, GMPR2, GNAL, GNAS, GNB1, GNG12, GOLGA5, GOLM2, GOLPH3, GORASP1, GPALPP1, GPAM, GPATCH1, GPATCH2, GPATCH2L, GPD2, GPI, GPKOW, GPN1, GPR137B, GPR143, GPR158, GPSM3, GREB1, GRIN2A, GRIP1, GRN, GRWD1, GSDMB, GSK3A, GSTP1, GTF3C3, GTPBP1, GYG2, HADHA, HARS2, HAS2, HAUS6, HBP1, HDGFL3, HERC1, HEXIM2, HGH1, HIC2, HIP1, HIPK2, HIPK3, HIRA, HK1, HM13, HMBOX1, HMBS, HMGN3, HMGN5, HNRNPA0, HNRNPA2B1, HNRNPDL, HNRNPH1, HNRNPH2, HNRNPH3, HNRNPL, HNRNPM, HNRNPUL1, HNRNPUL2, HOMER3, HOMEZ, HOXA4, HOXB6, HOXC10, HOXC4, HOXC9, HOXD9, HROB, HS1BP3, HSD17B11, HSD17B4, HSF1, HSP90AA2P, HSP90AA5P, HSPA14, HSPA4, HSPA5, HSPA8, HSPA9, HSPD1, HSPE1, HSPG2, HYCC1, IARS1, ICE2, IDH1, IDH3G, IFIT3, IFNAR2, IFNGR2, IGF1R, IGF2BP3, IGSF11, IGSF9B, IKBKG, IKZF2, IKZF4, IL10RB, IL16, IL17RA, IL1RAP, IL1RAPL2, ILF2, ILKAP, IMMT, INF2, ING4, INO80, INO80D, INTS13, IPO5, ISY1, ITCH (PMID 37730182)
